LKB1-SIK2/3-class IIa HDAC pathway as a novel signaling module
The Tumor Suppressor Kinase LKB1 Activates the Downstream Kinases SIK2 and SIK3 to Stimulate Nuclear Export of Class IIa Histone Deacetylases. Donald R. Walkinshaw, et al. J Biol Chem. 2013 Mar 29;288(13):9345-9362. PMC3611005, FIGURE 10

LKB1-SIK2/3-class IIa HDAC pathway as a novel signaling module. A, schematic showing effects of the PKA-sensitive LKB1-SIK2/3 pathway on nucleocytoplasmic shuttling of class IIa HDACs. Although not illustrated here, HDAC phosphorylation and 14-3-3 binding can also occur in the nucleus. Although HDAC4, -5, and -9 each contain three 14-3-3-binding sites, HDAC7 possesses four; for simplicity, only three are shown here. The dotted line denote links that await formal demonstration or further investigation. B, schematic illustrating major targets downstream from LKB1 and the predominant physiological processes that they regulate. The 14 LKB1-activated kinases belong to several groups (, ) and lead to formation of different signaling branches downstream from LKB1. The AMPK branch has been most widely studied and plays a major role in metabolic control (, , ), but recent studies indicate that LKB1 regulates the hematopoietic stem cell compartment in an AMPK-independent manner (–), suggesting the importance of other groups. Downstream from the SIK group are three signaling axes, with the first two controlled by the CRTC2 and p300 transcriptional co-activators (–) and the third one being the SIK2/3-class IIa HDAC pathway characterized herein and in another study (). Although only MEF2 is illustrated here, other transcription factors may also interact with class IIa HDACs and are subject to regulation by the LKB1-SIK2/3 axis. In addition, it remains to be investigated if this pathway regulates potential roles of class IIa HDACs in the cytoplasm. There is also evidence that LKB1 modulates cell polarity through amphid-defective (SAD) and microtubule-associated protein/microtubule affinity-regulation kinases (MARK) (, , ) and controls cell senescence () and adhesion () via NUAK1. CREB, cAMP-response element-binding protein.

Text mining of the figure suggests these Homo sapiens genes: SIK2, SIK3, HDAC4, HDAC5, HDAC7, CRTC2
